sox3 (ZFIN:ZDB-GENE-980526-333)
Organism: Danio rerio
Type: Gene Ontology causal activity model

Annotated activities:
- sox3 acts causally upstream of or within neuron differentiation [mutant phenotype: PMID 18572157]
- sox3 acts causally upstream of or within otic placode development [mutant phenotype: PMID 29355522]
- sox3 acts causally upstream of or within peripheral nervous system development [genetic interaction: PMID 21215261]
- sox3 acts causally upstream of or within otic placode formation [mutant phenotype: PMID 21215261]
- sox3 acts causally upstream of or within central nervous system development [mutant phenotype: PMID 18572157]
- sox3 acts causally upstream of or within positive regulation of DNA-templated transcription [direct assay: PMID 16408288]
Other statements:
- sox3 (contributes to DNA-binding transcription factor activity) [direct assay: PMID 16408288]